Organism: Herpetosiphon aurantiacus (strain ATCC 23779 / DSM 785 / 114-95)

Sub-pathway: 5-aminolevulinate from L-glutamyl-tRNA(Glu)
Step 1 of 2: Glutamyl-tRNA reductase, gene hemA (Haur_3544), UniProt A9B543, EC 1.2.1.70
  (S)-4-amino-5-oxopentanoate + tRNA(Glu) + NADP(+) = L-glutamyl-tRNA(Glu) + NADPH + H(+) [RHEA:12344]
  Evidence for the pathway: by sequence model
Step 2 of 2: Glutamate-1-semialdehyde 2,1-aminomutase, gene hemL (Haur_3551), UniProt A9B550, EC 5.4.3.8
  (S)-4-amino-5-oxopentanoate = 5-aminolevulinate [RHEA:14265]
  Cofactors: pyridoxal 5'-phosphate
  Location: Cytoplasm
  Evidence for the pathway: by sequence model

Pathway: protoporphyrin-IX biosynthesis (porphyrin-containing compound metabolism) in Herpetosiphon aurantiacus (strain ATCC 23779 / DSM 785 / 114-95).
